Olfr1188 (MGI:MGI:3031022)
GO-CAM causal activity model. Organism: Mus musculus.

Annotated activities:
- Or4c101 acts causally upstream of or within G protein-coupled receptor signaling pathway [sequence alignment: PMID 14611657]
- Or4c101 acts causally upstream of or within sensory perception of smell [sequence alignment: PMID 14611657]
- Or4c101 has olfactory receptor activity [sequence alignment: PMID 14611657]
Other statements:
- Or4c101 (located in membrane) [sequence alignment: PMID 14611657]